Pathway figure: Juvenile Batten disease protein, CLN3, and its role in regulating anterograde and retrograde post-Golgi trafficking
Paper: The juvenile Batten disease protein, CLN3, and its role in regulating anterograde and retrograde post-Golgi trafficking. Susan L Cotman, et al. Clin Lipidol. ;7(1):79-91. PMC3334816, Figure 3
Possible Homo sapiens genes, matched automatically to the figure's text: GABARAPL2, ACTB, ACTC1, CLN3, ATG3, FOS, ACTA2, TFAP2A, JUNB, STX5, CLTB, CLTC, CLTA, JUN, FOSL1, ACTA1, JUND, MAP1LC3A, CISH, FOSL2, FOSB, ACTG1, ACTG2

Caption: Upon synthesis in the endoplasmic reticulum and glycosylation in the Golgi, CLN3 has several potential fates that may in part be mediated by compartment-specific interacting proteins. The sorting of CLN3 into post-Golgi transport vesicles may be directed by adaptor proteins AP-1 and AP-3 in clathrin-coated membrane buds from the trans-Golgi network. A significant proportion of CLN3 then enters late endosomes, which undergo acidification to form lysosomes. A portion of the lysosomal pool fuses with autophagosomes, double membrane structures that may be derived from the Golgi (as shown) or other sources, including the endoplasmic reticulum and endosomes (not shown). CLN3 may interact with a complex of autophagy proteins including Atg3 and Atg7, which catalyze the addition of phosphatidylethanolamine to LC3 to form LC3-II, a proteolipid that assembles into the inner and outer membranes of the nascent phagophore and promotes its extension to a mature autophagosome. An undetermined fraction of CLN3 may be directed from transport vesicles to the plasma membrane or from late endosomes to the plasma membrane, where it may interact with components of the membrane cytoskeleton such as nonmuscle myosin-IIB and fodrin, which links plasma membrane proteins such as the Na+/K+-ATPase to the actin cytoskeletion. Whether CLN3 interacts with these proteins as an endosomal protein (as shown) or as a plasma membrane protein is unclear. The possible interaction of CLN3 with AP-2, the adaptor protein involved in clathrin-mediated endocytosis of plasma membrane proteins (labeled as cargo receptors), is less clear. A portion of CLN3 may facilitate the transport of sphingolipids, including GalCer, from the trans Golgi to the plasma membrane. Recent evidence in yeast models suggests that CLN3 or its yeast ortholog Btn1 (shown) is involved in retrograde transport from the endocytic compartment to the trans-Golgi network. This may be mediated indirectly by assembly of the SNARE protein Sed5, which must be phosphorylated to direct retrograde transport. Sed5 is either directly or indirectly phosphorylated by the palmitoylated endosome- and vacuole-associated casein kinase Yck3. It was speculated that Btn1p may exert a desaturase activity on the palmitoyl moiety of Yck3 and thereby promote its activation of Sed5. CLN3 interactors are shown in red text.GalCer: Galactosylceramide.
